SynGO synapse annotation of Trappc4
Organism: Mus musculus
Type: Gene Ontology causal activity model
Rationale: "Figure 8. Double immunostaining of 30 DIV hippocampal neurons with antisynaptophysin (H) and antisynbindin (I) antibodies and their superimposed image (J)." > partial overlap can be observed "Immunogold labeling for synbindin was concentrated at asymmetric synapses (Fig. 10, A-D). Labeling was seen on both pre- and postsynaptic membranes, but the majority of the labeling was on the postsynaptic side in close association with postsynaptic membranes." "Immunogold labeling demonstrated that synbindin is also associated with membrane-bound compartments within neurons (Fig. 10, H-J). Consistent with the light microscopic findings (Fig. 7), immunogold labeling for synbindin was observed in the soma and dendritic shafts of cortical neurons. In these sites, labeling was associated predominantly with various cisterns and vesicles. Dense labeling was observed on the Golgi apparatus (Fig. 10H and Fig. I) and unidentified vesicles in the dendritic shaft (Fig. 10 J). Membrane compartments within dendritic spines were also labeled (Fig. 10 A, arrow). These observations demonstrate that synbindin is indeed associated with intracellular cisterns and vesicles, supporting the notion that synbindin is involved in vesicular transport and membrane trafficking in dendrites." "Thus, these immunoelectron microscopy results indicate that synbindin is localized in two distinct subcellular structures in neurons: (1) synapses (mainly postsynaptic membranes and PSD) and (2) intracellular membrane cisterns.". Experimental description: "To determine the precise intracellular localization of synbindin in vivo, we performed immunogold electron microscopy in the adult mouse cerebral cortex" "Two polyclonal antibodies against mouse synbindin were generated for this study. Rabbit anti-synbindin peptide antibody was raised against a synthetic peptide acetyl-CELFDQNLKLALELAEKV-amide (corresponding to amino acids 195-213 of mouse synbindin) and affinity-purified on amino-link/agarose beads coupled with the synthetic peptide (Quality Controlled Biochemicals). The other polyclonal antibody (No. 157) was raised against the bacterially produced recombinant synbindin protein released from GST-synbindin fusion protein by proteolytic cleavage and affinity-purified using synbindin-GST fusion protein coupled to glutathione-agarose."
Gene products: Trappc4

Annotated activities:
1. activity of Trappc4 [PMID 11018053]
   occurs in: presynaptic active zone (part of cerebral cortex) [PMID 11018053]